EC 3.2.2.5: NAD+ glycohydrolase (BRENDA) (part 1 of 4)
Reaction: NAD+ + H2O = ADP-D-ribose + nicotinamide
Class: Hydrolases > Glycosylases > Hydrolysing N-glycosyl compounds
Synonyms: (Streptococcus pyogenes NAD+ glycohydrolase), AA-NADase, Acute lymphoblastic leukemia cells antigen CD38, ADP-ribosyl cyclase/NAD+-glycohydrolase, ADPRC, ADRC, Antigen BP3, beta-NAD+ glycohydrolase, beta-NAD+glycohydrolase, BP-3 alloantigen, cADPr hydrolase, CD157, CD157 antigen, CD38, CD38 homolog, CD38 like activity, CD38H, co-toxin NADase, Cyclic ADP-ribose hydrolase, diphosphopyridine nucleosidase, diphosphopyridine nucleotidase, DPN hydrolase, DPNase, ecto-NAD-glycohydrolase, HvnA, HvnB, I-19, Lymphocyte differentiation antigen CD38, NACE, NAD glycohydrolase, NAD hydrolase, NAD nucleosidase, NAD(+) nucleosidase, NAD+ catabolizing enzyme, NAD+ glycohydrolase, NAD+-glycohydrolase, NAD+glycohydrolase, NAD-glycohydrolase, NADase, Nga, nicotinamide adenine dinucleotide glycohydrolase, nicotinamide adenine dinucleotide nucleosidase, NIM-R5 antigen, pNADase, SmNACE, sNADase, SPN, T10
BRENDA pathways: NAD metabolism
KEGG pathways: Nicotinate and nicotinamide metabolism

Protein in Bos taurus: bull [Anderson 1986a, Yuan 1972a, Yuan 1972b]; ox; calf; bull [Price 1989]; calf [Schuber 1980, Travo 1979, Schuber 1978, Schuber 1976, Muller-Steffner 1993, Muller-Steffner 1992]; studied in [Pekala 1978, De Wolf 1985, Jorcke 1997, Ziegler 1996, Muller-Steffner 1996, Zhang 1995]
Natural substrates and products in Bos taurus: NAD+ + H2O -> ADPribose + nicotinamide [Anderson 1986a, Price 1989, Schuber 1980, Travo 1979, Schuber 1978, Pekala 1978, Schuber 1976, Yuan 1972a, Yuan 1972b, De Wolf 1985, Jorcke 1997, Ziegler 1996, Muller-Steffner 1996, Muller-Steffner 1993, Zhang 1995, Muller-Steffner 1992]
Substrates and products in Bos taurus: 3-acetylpyridine adenine dinucleotide + H2O -> ? [Anderson 1986a, Price 1989]; 3-acetylpyridine hypoxanthine dinucleotide + H2O -> ? [Anderson 1986a, Price 1989]; NADP+ + H2O -> phospho-ADPribose + nicotinamide [Anderson 1986a, Price 1989, Schuber 1978, Pekala 1978, Yuan 1972b]; nicotinamide hypoxanthine dinucleotide + H2O -> ? [Anderson 1986a, Price 1989, Pekala 1978]; NMN + H2O -> phosphoribose + nicotinamide [Anderson 1986a, Price 1989, Schuber 1978]; pyridine-3-aldehyde adenine dinucleotide + H2O -> ? [Anderson 1986a, Price 1989]; pyridine-3-aldehyde hypoxanthine dinucleotide + H2O -> ? [Anderson 1986a, Price 1989]; thioNAD+ + H2O -> ? [Anderson 1986a, Price 1989]; 3-carboxyhydrazide adenine dinucleotide + H2O -> ? [Price 1989]; 3-formylpyridine adenine dinucleotide + H2O -> ? [Price 1989]; dNAD+ + H2O -> ? [Price 1989, Schuber 1978]; methylnicotinate adenine dinucleotide + H2O -> ? [Price 1989]; nicotinic acid adenine dinucleotide + H2O -> ? [Price 1989]; epsilon-NAD+ + H2O -> ADP-D-ribose + nicotinamide [Pekala 1978, Jorcke 1997]; NADP is not cleaved by chromatin NADase [De Wolf 1985]; NAD+ + H2O -> cADPribose + nicotinamide [Muller-Steffner 1996]
Metals and ions in Bos taurus: Zn2+ (bivalent cations for example Zn2+, not Mg2+) [Jorcke 1997]
Inhibitors (-) in Bos taurus: adenosine [Anderson 1986a, Travo 1979]; ADP [Anderson 1986a, Travo 1979, Yuan 1972b]; ADPribose [Anderson 1986a, Price 1989, Travo 1979, Yuan 1972b, De Wolf 1985]; AMP [Anderson 1986a, Travo 1979, Yuan 1972b]; N1-alkylnicotinamide chlorides, n-alkylphosphates, aliphatic carboxylic acids, other pyridine bases other than nicotinamide, certain pyridine dinucleotides [Anderson 1986a, Yuan 1972b]; NADH [Anderson 1986a, Travo 1979]; nicotinamide [Anderson 1986a, Price 1989, Travo 1979, De Wolf 1985]; 4-Carboxyhydrazide-pyridine-adenine dinucleotide [Travo 1979]; adenosine 3',5'-monophosphate [Travo 1979]; salicylic acid [Travo 1979, Schuber 1978]; 2-Hydroxy-3,5-diiodo-benzoic acid [Schuber 1978]; 2-Hydroxy-5-iodo-benzoic acid [Schuber 1978]; adenosine 3',5'-monophosphate (not the soluble form) [Schuber 1978]; EDTA (detergent solubilized NADase, not the steapsin treated enzyme) [Jorcke 1997]; NaCl [Jorcke 1997]; 8-azidoadenosyl-carba-NAD+ [Muller-Steffner 1996]; 8-azidoadenosyl-pseudocarba-NAD+ [Muller-Steffner 1996]; carba-NAD+ [Muller-Steffner 1996]; pseudocarba-NAD+ [Muller-Steffner 1996, Muller-Steffner 1992]; 2'-deoxy-2'-fluoroarabinoside adenine dinucleotide [Muller-Steffner 1992]; ara-NAD+ [Muller-Steffner 1992]
KM in Bos taurus: 0.006 mM for 3-acetylpyridine adenine dinucleotide (25°C) [Anderson 1986a]; 0.1 mM for NAD+ (25°C , seminal fluid) [Anderson 1986a]; 0.32 mM for NAD+ (38°C) [Anderson 1986a]; 0.006 mM for 3-acetylpyridine adenine dinucleotide [Price 1989]; 0.007 mM for 3-acetylpyridine hypoxanthine dinucleotide [Price 1989]; 0.016 mM for NAD+ (erythrocytes) [Price 1989]; 0.056 mM for NAD+ (spleen) [Price 1989]; 0.057 mM for thioNAD+ (spleen) [Price 1989]; 0.067 mM for NAD+ (brain) [Price 1989]; 0.08 mM for NADP+ (spleen) [Price 1989]; 0.1 mM for NAD+ [Price 1989]; 0.1 mM for dNAD+ (spleen) [Price 1989]; 0.15 mM for 3-acetylpyridine adenine dinucleotide (spleen) [Price 1989]; 0.4 mM for 3-carboxyhydrazide adenine dinucleotide (spleen) [Price 1989]; 0.5 mM for methylnicotinate adenine dinucleotide (spleen) [Price 1989]; 1.3 mM for NMN (spleen) [Price 1989]; 0.056 mM for NAD+ [Schuber 1978]; 0.08 mM for NADP+ [Schuber 1978]; 0.1 mM for dNAD+ [Schuber 1978]; 1.3 mM for NMN [Schuber 1978]; 0.014 mM for epsilon-NAD+ (erythrocytes) [Pekala 1978]; 0.016 mM for NAD+ [Pekala 1978]; 0.02 mM for NADP+ (erythrocytes) [Pekala 1978]; 0.02 mM for nicotinamide hypoxanthine dinucleotide (erythrocytes) [Pekala 1978]; 0.4 mM for NAD+ [De Wolf 1985]; 0.009 mM for epsilon-NAD+ (steapsin treated enzyme) [Jorcke 1997]; 0.01 mM for epsilon-NAD+ (detergent solubilized NADase) [Jorcke 1997]; 0.06 mM for NAD+ [Muller-Steffner 1993]
kcat in Bos taurus: 53.6 s-1 for NAD+ [Muller-Steffner 1993]
Specific activity in Bos taurus: 9900 µmol/min/mg [Anderson 1986a, Price 1989]; 0.66 µmol/min/mg (erythrocytes) [Price 1989]; 240 µmol/min/mg (brain) [Price 1989]; 420 µmol/min/mg (spleen) [Price 1989]; 7 µmol/min/mg [Schuber 1976]; 77.6 µmol/min/mg [De Wolf 1985]; 180 µmol/min/mg [Muller-Steffner 1993]; 16.64 µmol/min/mg [Zhang 1995]
Localisation in Bos taurus: extracellular [Price 1989]; soluble [Price 1989]; nucleus [Schuber 1976]; mitochondrion [Jorcke 1997, Ziegler 1996, Zhang 1995]
Source tissue in Bos taurus: semen [Anderson 1986a, Price 1989, Yuan 1972a]; brain [Price 1989]; erythrocyte [Price 1989]; liver [Price 1989, Ziegler 1996, Zhang 1995]; spleen [Price 1989, Jorcke 1997, Muller-Steffner 1996, Muller-Steffner 1993]; thyroid gland [De Wolf 1985]
Post-translational modification in Bos taurus: glycoprotein (10.4% carbohydrate) [Anderson 1986a]; glycoprotein [Muller-Steffner 1993]
Subunits in Bos taurus: dimer [Muller-Steffner 1993]
Molecular weight in Bos taurus: 36300 Da (sedimentation equilibrium studies) [Anderson 1986a]; 24000 Da (gel filtration) [Price 1989, Schuber 1976]; 36300 Da [Price 1989, Yuan 1972a]; 12000 Da (gel filtration) [De Wolf 1985]
pH optimum in Bos taurus: 7.5 [Anderson 1986a]; 7.4 (brain) [Price 1989]; 7.5 (seminal fluid) [Price 1989]; 8.2 (erythrocytes) [Price 1989]; 9 (spleen) [Price 1989]; 7.2 [De Wolf 1985]; 8.3 (detergent solubilized NADase) [Jorcke 1997]; 8.5 (steapsin treated enzyme) [Jorcke 1997]
pH range in Bos taurus: 4.5-9 [Schuber 1976]
Temperature optimum in Bos taurus: 36 °C (steapsin treated enzyme) [Jorcke 1997]; 39 °C (detergent solubilized NADase) [Jorcke 1997]
Thermal stability in Bos taurus: 50 °C (at or below no loss of activity for 1 h) [Anderson 1986a]; 100 °C (5 min, complete inactivation) [Anderson 1986a]; 47 °C (90 min, no significant loss of activity) [Pekala 1978]; 45 °C (1 min, total inactivation of chromatin NADase) [De Wolf 1985]; 25 °C (24 h in 0.1%, w/v emulphogene 85% of activity is remained) [Muller-Steffner 1993]
Stability in Bos taurus: chromatin NADase is sensitiv to Dnase [De Wolf 1985]
Storage in Bos taurus: -15°C, potassium phosphate buffer, pH 7.4, 2 months [Anderson 1986a]; 4°C, potassium phosphate buffer, pH 7.4, loss of 40% of activity in 4 weeks [Anderson 1986a]; -20°C, several weeks [Schuber 1976]; -80°C, several months [Schuber 1976]; 4°C, 5 days, loss of 50% of activity [Schuber 1976]; -20°C, emulphogene, several months [Muller-Steffner 1993]
Organic solvents in Bos taurus: deoxycholate (50% inhibition at 0.05% w/v, fully reversible on dilution) [Schuber 1980]; emulphogene BC-720 (no inhibitory effect) [Schuber 1980]; taurocholate (50% inhibition at 0.2% w/v, fully reversible on dilution) [Schuber 1980]; Triton X-100 (no inhibitory effect) [Schuber 1980]

Protein in Homo sapiens: studied in [Wall 1998, Hara-Yokoyama 1996, Zocchi 1993, Zielinska 2004, Balducci 2002, Albeniz 2004, Ortolan 2006, Varol 2014]; the extracellular domain of the leukocyte single transmembrane cell surface antigen CD38 shows NADase activity [Hara-Yokoyama 2001]; isoform CD38 [Liu 2006, Rah 2007]; CD38 (P28907) (isoform CD38) [Liu 2007]; CD38 (P28907) [Liu 2009]
Reaction and mechanism in Homo sapiens: NAD+ + H2O = ADP-D-ribose + nicotinamide + H+ (the enzyme can also hydrolyse NADP+ to yield phospho-ADP-ribose and nicotinamide, but more slowly) [Hara-Yokoyama 2001]; NAD+ + H2O = ADP-D-ribose + nicotinamide + H+ (the polar interactions between E226 and the substrate 2',3'-OH groups are essential for initiating catalysis. S193 has a regulatory role during catalysis and is likely to be involved in intermediate stabilization) [Liu 2006]; NAD+ + H2O = ADP-D-ribose + nicotinamide + H+ (residues E146, D147, and W125 work collaboratively to facilitate the formation of the Michaelis complex) [Liu 2007]; NAD+ + H2O = ADP-D-ribose + nicotinamide + H+ (reaction mechanism, and structure-function relationship, overview) [Liu 2009]
Natural substrates and products in Homo sapiens: NAD+ + H2O -> ADPribose + nicotinamide [Wall 1998, Hara-Yokoyama 1996, Zocchi 1993]; NAD+ + H2O -> ADP-ribose + nicotinamide [Hara-Yokoyama 2001, Zielinska 2004, Balducci 2002, Liu 2009]; bifunctional enzyme ADP-ribose cyclase/NAD glycohydrolase, enzyme activities are regulated by zinc, enzyme is capable of both synthesis and hydrolysis of cADP-ribose [Zielinska 2004]; NAD+ + H2O -> ADP-ribose + nicotinamide (purified bifunctional enzyme has a ADP-ribosyl cyclase/NAD glycohydrolase ratio of 1/120. In situ cyclase/NAD glycohydrolase ratio measured in seminal plasma is 1/1. Physiological concentrations of zinc present in the seminal fluid, in the range of 0.6 to 4 mM, are responsible for the modulation of the cyclase/NAD glycohydrolase ratio) [Zielinska 2004]; enzyme plays a crucial role in neutrophil diapedesis. Its ligation with specific monoclonal antibodies both on neutrophils or endothelial cells results in altered neutrophil movement on the apical surface of endothelium and, ultimately, in loss of diapedesis. Following CD157 ligation, neutrophils appear disoriented, meandering toward junctions where they eventually stop without transmigrating [Ortolan 2006]
Substrates and products in Homo sapiens: bifunctional enzyme ADP-ribose cyclase/NAD glycohydrolase, enzyme is capable of both synthesis and hydrolysis of cADP-ribose [Zielinska 2004]; 1,N6-etheno-NAD+ + H2O -> ? [Balducci 2002]; alpha-NAD+ + H2O -> ADP-ribose + nicotinamide [Balducci 2002]; beta-NAD+ + H2O -> ADP-ribose + nicotinamide [Balducci 2002]; NAD+ + H2O -> ADP-ribose + nicotinamide (substrate binding structure, overview. Catalytically important CD38 residue Thr221 disfavors the cyclizing folding of the substrate, resulting in NADase being the dominant activity) [Liu 2009]
Metals and ions in Homo sapiens: not affected by Cu2+, Mg2+, and Ca2+ [Zielinska 2004]; Zinc (purified bifunctional enzyme has a ADP-ribosyl cyclase/NAD glycohydrolase ratio of 1/120. In situ cyclase/NAD glycohydrolase ratio measured in seminal plasma is 1/1. Physiological concentrations of zinc present in the seminal fluid, in the range of 0.6 to 4 mM, are responsible for the modulation of the cyclase/NAD glycohydrolase ratio) [Zielinska 2004]; Zn2+ (stimulates the cyclase activity, inhibits the NAD glycohydrolase activity, zinc has a regulatory function at physiological concentrations of 0.6-4 mM, responsible for modulation of the ADP-ribose cyclase/NAD glycohydrolase activity ratio of the bifunctional enzyme in zinc-rich seminal plasma to 1:3 in situ, with the purified enzyme in absence of zinc the ratio is 1:110-120, in presence of Zn2+ it is 1:2-3, mechanism) [Zielinska 2004]
Activators (+) in Homo sapiens: ATP [Zielinska 2004]
Inhibitors (-) in Homo sapiens: pseudocarba-NAD+ [Wall 1998]; gangliosides [Hara-Yokoyama 1996]; b-series gangliosides [Hara-Yokoyama 2001]; GD1a (exogenous ganglioside, slight inhibition, inhibition in vivo) [Hara-Yokoyama 2001]; GD1b (exogenous ganglioside, inhibition in vivo) [Hara-Yokoyama 2001]; GD3 (exogenous ganglioside, inhibition in vivo) [Hara-Yokoyama 2001]; GM1b (exogenous ganglioside, slight inhibition, inhibition in vivo) [Hara-Yokoyama 2001]; GT1b (exogenous ganglioside, inhibition in vivo, needs to be incorporated into the cell to inhibit CD38, preferably cis interaction, i.e. CD38 and GT1b are located on the same cell, the tandem sialic acid residues linked to the internal galactose of the gangliotetraose core are crucial to the inhibition) [Hara-Yokoyama 2001]; structure of the inhibiting gangliosides, overview [Hara-Yokoyama 2001]; DTT [Zielinska 2004]; EDTA (inhibits the cyclase activity) [Zielinska 2004]; nicotinamide [Zielinska 2004]; nicotinic acid [Zielinska 2004]; Zn2+ (stimulates the cyclase activity, inhibits the NAD glycohydrolase activity, zinc has a regulatory function at physiological concentrations of 0.6-4 mM, responsible for modulation of the ADP-ribose cyclase/NAD glycohydrolase activity ratio of the bifunctional enzyme in zinc-rich seminal plasma to 1:3 in situ, with the purified enzyme in absence of zinc the ratio is 1:110-120, in presence of Zn2+ it is 1:2-3, mechanism) [Zielinska 2004]; beta-NAD+ (substrate inhibition, mediated by ADP-ribosylation, partially reversible by arginine or histidine, inhibits apoptosis in vivo) [Balducci 2002]; beta-NADP+ (in vivo) [Balducci 2002]; nicotinic acid (slight inhibition, in vivo) [Balducci 2002]; ADP-ribose (product inhibition) [Liu 2006]; GDP-ribose [Liu 2006]; N1-cyclic inosine diphosphate ribose [Liu 2007]; ADP-(2-deoxy-2-fluoro-D-arabinose) (the NAD analogue forms a covalent adduct after nicotinamide cleavage, resulting in inhibition of the enzyme activity, binding structure, overview) [Liu 2009]; ADP-(2-deoxy-2-fluoro-D-ribose) (the NAD analogue forms a covalent adduct after nicotinamide cleavage, resulting in inhibition of the enzyme activity, binding structure, overview) [Liu 2009]
Ki in Homo sapiens: 0.6 mM for nicotinamide (pH 7.2, 37°C, purified enzyme) [Zielinska 2004]; 1.6 mM for DTT (pH 7.2, 37°C, purified enzyme) [Zielinska 2004]; 9 mM for nicotinic acid (pH 7.2, 37°C, purified enzyme) [Zielinska 2004]
IC50 in Homo sapiens: 0.26 mM for N1-cyclic inosine diphosphate ribose (pH 4.5, 20-24°C) [Liu 2007]
KM in Homo sapiens: 0.028 mM for NAD+ [Wall 1998]; 0.2 mM for NAD+ (pH 7.2, 37°C, purified enzyme) [Zielinska 2004]; 0.26 mM for NAD+ (membrane fraction, pH 7.0, 37°C) [Balducci 2002]
Function in Homo sapiens: structural determinants for the functional evolution from a cyclase to a hydrolase, overview [Liu 2009]; physiological function (CD38 has multiple activities, i.e. in cyclic ADP-ribose, cADPR, production and degradation, as well as NAD hydrolysis as NADase) [Liu 2009]; physiological function (high enzyme levels in serum are associated with a poor prognosis in patients with colorectal cancer) [Varol 2014]
Localisation in Homo sapiens: membrane (transmembrane protein with a catalytically active extracellular domain) [Hara-Yokoyama 2001]; soluble [Zielinska 2004]; plasma membrane (outer cell surface, GPI-anchored) [Balducci 2002]
Source tissue in Homo sapiens: erythrocyte [Zocchi 1993]; HL-60 cell (leukemic cells, retinoic acid-treated) [Hara-Yokoyama 2001]; leukocyte [Hara-Yokoyama 2001]; seminal plasma [Zielinska 2004]; A-549 cell (lung epithelial cell line) [Balducci 2002]; epithelium [Balducci 2002]; lung [Balducci 2002]; erythrocyte (erythrocytes from cancer patients exhibit up to fivefold higher NAD+ glycohydrolase activities than control erythrocytes from normal subjects) [Albeniz 2004]; HUVEC cell [Ortolan 2006]; colorectal cancer cell (enzyme level and ADP-ribosylation is significantly higher in patients and are correlated with tumour stage) [Varol 2014]; serum (high enzyme levels in serum are associated with a poor prognosis in patients with colorectal cancer) [Varol 2014]
Post-translational modification in Homo sapiens: glycoprotein (type II glycoprotein) [Zocchi 1993]
Variants in Homo sapiens: E226 (crystallization data) [Liu 2006]; E226Q (crystallization data) [Liu 2006, Liu 2007]
Subunits in Homo sapiens: x * 49000 [Zielinska 2004]; upon stimulation with interleukin IL-8, CD38 associates with nonmuscle myosin heavy chain IIA. Association is dependent on protein kinase G-mediated phosphorylation of nonmuscle myosin heavy chain IIA and occurs through tyrosine kinase Lck [Rah 2007]
Molecular weight in Homo sapiens: 49000 Da (x * 49000) [Zielinska 2004]
pH optimum in Homo sapiens: 6.6 (purified enzyme) [Zielinska 2004]; 7 (assay at) [Balducci 2002]
Temperature optimum in Homo sapiens: 37 °C (assay at) [Hara-Yokoyama 2001, Zielinska 2004, Balducci 2002]
Crystal structure in Homo sapiens: wild-type and mutant E226Q in complex with cyclic ADP-ribose at 1.5 A resolution, with cyclic GDP-ribose at 1.68 A, and with NGD+ at 2.1A. Binding of cyclic ADP-ribose or cyclic GDP-ribose induce structural changes in the dipeptide E146D147 of 2.7 A. Resiudue E226 is critical in catalysis and in positioning of cyclic ADP-ribose [Liu 2006]; wild-type and mutant E226Q in complex with NAD+, NGD+, or GDP-ribose. The reaction intermediate is stabilized by polar interactions with the catalytic residue E226 rather than by a covalent linkage [Liu 2006]; wild-type and mutant E226Q in complex with inhibitor N1-cyclic inosine diphosphate ribose at 1.7 and 1.176 A resolution, respectively [Liu 2007]; CD38 in complex with ribosyl-2'-fluoro-deoxy-adenosine diphosphate or arabinosyl-2'-fluoro-deoxy-adenosine diphosphate ribose, soaking crystals in a solution containing either 5.2 mM inhibitor, and 100 mM MES, pH 6.0, 15% PEG 4000, and 30% glycerol, X-ray diffraction structure determination and analysis at 1.75-2.0 A resolution [Liu 2009]
Cloning in Homo sapiens: expression in THP-1 cells, selection of transfected cells by G418 [Hara-Yokoyama 2001]; enzymatic domain of CD38 [Liu 2006]; expression of extramembrane domain in Saccharomyces cerevisiae [Liu 2006]; expression in Escherichia coli, FLAG-tag [Rah 2007]; expression of wild-type and mutant enzymes in Pichia pastoris [Liu 2009]
Purification in Homo sapiens: from seminal plasma [Zielinska 2004]; partially, solubilization from the membrane fraction, best with CHAPS or Triton X-100 [Balducci 2002]; wild-type and mutant enzymes by anion exchange chromatography [Liu 2009]
Application in Homo sapiens: medicine (CD157-deficient neutrophils from patients with paroxysmal nocturnal hemoglobinuria are characterized by a severely impaired diapedesis) [Ortolan 2006]; medicine (treatment of lymphokine-activated killer cells with interleukin IL-8 results in internalization of CD38, which co-localizes with nonmuscle myosin heavy chain IIA and tyrosine kinase Lck. Blebbistatin blocks the internalization) [Rah 2007]
Names used in Homo sapiens: CD38 [Hara-Yokoyama 2001, Zielinska 2004, Liu 2009]; NADase [Hara-Yokoyama 2001, Liu 2009]; CD38 like activity [Zielinska 2004]; NAD glycohydrolase [Zielinska 2004, Varol 2014]; NAD-glycohydrolase [Balducci 2002]; CD157 [Ortolan 2006]; NAD hydrolase [Liu 2009]

Protein in Streptococcus pyogenes: studied in [Price 1989, Zahradnik 1980, Grushoff 1975, Gerlach 1997, Kimoto 2005, Bricker 2005, Michos 2006, Ghosh 2006, Ghosh 2010, Smith 2011, O'Seaghdha 2013, Chandrasekaran 2015, Chandrasekaran 2016]; presence of clindamycin during early log-phase growth results in increased production of enzyme. Administration of clindamycin at mid log-phase growth inhibits the production of most types of proteins [Sawai 2007]; M1 serotype clindamycin CLI-resistant D2TY [Minami 2010]; diverse strains, gene spn [Riddle 2010]; M serotype 6 [Chandrasekaran 2013]
Reaction and mechanism in Streptococcus pyogenes: NAD+ + H2O = ADP-D-ribose + nicotinamide + H+ (SPN shows an ordered uni-bi mechanism, with ADP-ribose being released as a second product. The catalytic mechanism requires an essential glutamic acid, Glu344, to stabilize an oxycarbenium ion intermediate, which subsequently is attacked by a nucleophile, a water molecule) [Ghosh 2010]
Natural substrates and products in Streptococcus pyogenes: NAD+ + H2O => ADPribose + nicotinamide [Price 1989, Zahradnik 1980, Grushoff 1975, Gerlach 1997]; streptolysin and NAD+ -glycohydrolase interact functionally as a compound signaling toxin. When Streptococcus pyogenes is bound to the surface of epithelial cells in vitro, streptolysin forms pores in the cell membrane and delivers NADase to the epithelial cell cytoplasm. In vitro, intoxication of keratinocytes with NADase is associated with cytotoxic effects and induction of apoptosis. NADase and streptolysin together enhance Streptococcus pyogenes virulence in vivo [Bricker 2005]; the capacity of NADase to enhance streptolysin O-mediated cytotoxicity is not due to a direct effect on pore formation but rather due to depletion of cellular NAD+ and ATP [Michos 2006]; SPN is specific for beta-NAD+ glycohydrolase activity, and does not show ADP-ribosyl cyclase and ADP-ribosyltransferase activities, overview. SPN is unable to catalyze cyclic ADPR hydrolysis, and cannot catalyze methanolysis or transglycosidation [Ghosh 2010]; NAD+ + H2O -> ADP-ribose + nicotinamide [Ghosh 2010]; NAD+ + H2O -> ADP-D-ribose + nicotinamide [Chandrasekaran 2013]
Substrates and products in Streptococcus pyogenes: NADP+ + H2O -> phospho-ADPribose + nicotinamide [Price 1989]; NADP is not cleaved by chromatin NADase [Gerlach 1997]; beta-NAD+ + H2O -> ADP-ribose + nicotinamide + H+ [Smith 2011]
Inhibitors (-) in Streptococcus pyogenes: iodoacetamide [Grushoff 1975]; protein IFS (an endogenous inhibitor, encoded by gene ifs) [Riddle 2010]; ADP-ribose (product inhibition) [Ghosh 2010]
Ki in Streptococcus pyogenes: 3.6 mM for ADP-ribose (pH 7.4, 37°C, recombinant wild-type enzyme) [Ghosh 2010]
KM in Streptococcus pyogenes: 0.46 mM for NAD+ [Gerlach 1997]; Michaelis-Menten kinetics, and kinetic analysis [Ghosh 2010]; 0.188 mM for NAD+ (pH 7.4, 37°C, recombinant wild-type enzyme) [Ghosh 2010]; 0.294 mM for NAD+ (pH 7.4, 37°C, recombinant mutant enzyme) [Ghosh 2010]; 0.175 mM for NAD+ (enzyme variant SPNJ4, pH 7.4, 37°C) [Chandrasekaran 2013]; 2.14 mM for NAD+ (enzyme variant SPNJ4 mutant R289K, pH 7.4, 37°C) [Chandrasekaran 2013]
kcat in Streptococcus pyogenes: 2.2 s-1 for NAD+ (pH 7.4, 37°C, recombinant mutant enzyme) [Ghosh 2010]; 8390 s-1 for NAD+ (pH 7.4, 37°C, recombinant wild-type enzyme) [Ghosh 2010]; 0.021 s-1 for NAD+ (enzyme variant SPNJ4 mutant R289N, pH 7.4, 37°C) [Chandrasekaran 2013]; 0.023 s-1 for NAD+ (enzyme variant SPNJ4 mutant R289K, pH 7.4, 37°C) [Chandrasekaran 2013]; 0.037 s-1 for NAD+ (enzyme variant SPNJ4, pH 7.4, 37°C) [Chandrasekaran 2013]; 0.063 s-1 for NAD+ (enzyme variant SPNJ4 mutant R289N/D330G, pH 7.4, 37°C) [Chandrasekaran 2013]; 0.105 s-1 for NAD+ (enzyme variant SPNJ4 mutant R289K/D330G, pH 7.4, 37°C) [Chandrasekaran 2013]; 0.192 s-1 for NAD+ (enzyme variant SPNJ4 mutant D330G/I374V, pH 7.4, 37°C) [Chandrasekaran 2013]; 0.66 s-1 for NAD+ (enzyme variant SPNJ4 mutant D330G, pH 7.4, 37°C) [Chandrasekaran 2013]
Specific activity in Streptococcus pyogenes: 11.2 µmol/min/mg [Grushoff 1975]
Function in Streptococcus pyogenes: malfunction (the enzyme represents one major virulent exoprotein in the streptococcal toxic shock syndrome, overview) [Minami 2010]; models of molecular evolution shows that SPN is evolving under positive selection and diverging into NAD+ glycohydrolase-active and -inactive subtypes [Riddle 2010]; physiological function (SPN is a virulence factor that is implicated in contributing to the pathogenesis of severe infections, e.g. of the throat, leading to pharyngitis, or the skin, leading to impetigo. NADase activity does not correlate with invasive disease, but is associated with tissue tropism. The ability to cause infection at both the pharynx and the skin is correlated with NADase-active SPN, while the preference for causing infection at either the throat or the skin is associated with NADase-inactive SPN) [Riddle 2010]; the Gram-positive pathogen Streptococcus pyogenes injects a beta-NAD+-glycohydrolase into the cytosol of an infected host cell using the cytolysin-mediated translocation pathway, where SPN accelerates the death of the host cell [Ghosh 2010]; evolution (the enzyme is evolving and has diverged into NAD+ glycohydrolase-inactive variants that correlate with tissue tropism. Of a total 454 amino acids, the activity-deficient variants differ at only nine highly conserved positions) [Chandrasekaran 2013]; no one single residue can account for the inability of the deficient variants to cleave the glycosidic bond of beta-NAD+ into nicotinamide and ADP-ribose. Reciprocal changes at 3 specific residues are required to both abolish activity of the proficient version and restore full activity to the deficient variant [Chandrasekaran 2013]; physiological function (the enzyme is secreted from the bacterial cell and translocated into the host cell cytosol where it contributes to cell death) [Chandrasekaran 2013]; physiological function (expression of toxin streptolysin O is associated with prolonged intracellular survival of the bacterium in human oropharyngeal keratinocytes, the predominant cell type of the pharyngeal epithelium, co-toxin NADase is required for this effect. Production of streptolysin S can mediate targeting of GAS to autophagosomes in the absence of streptolysin O, a process accompanied by galectin 8 binding to damaged Streptococcus pyogenes-containing endosomes. Maturation of Streptococcus pyogenes-containing autophagosome-like vacuoles to degradative autolysosomes is prevented by streptolysin O pore-formation and by streptolysin O-mediated translocation of enzymatically active NADase into the keratinocyte cytosol. Coordinated action of streptolysin O and NADase prevent maturation of GAS-containing autophagosomes, thereby prolonging Streptococcus pyogenes intracellular survival, overview. The activity of NADase to block autophagic killing of Streptococcus pyogenes in pharyngeal cells may contribute to pharyngitis treatment failure, relapse, and chronic carriage caused by the pathogen) [O'Seaghdha 2013]

References:
[Anderson 1986a] Anderson, B.M.; Yuan, J.H. NAD glycohydrolase from bovine seminal plasma (1986), Methods Enzymol., 66, 144-150.
[Price 1989] Price, S.R.; Pekala, P.H. Pyridine nucleotide-linked glycohydrolases (1989), Coenzymes and cofactors, Glutathione, Chem. Biochem. Med. Aspects Pt. A (Dolphin D, Poulson R, Avromonic O, eds. ) John Wiley & Sons, New York, 2, 514-548.
[Zahradnik 1980] Zahradnik, F.J. Streptococcal extracellular NAD+ nucleosidase. Characterization of changes occuring during purification (1980), Folia Microbiol. (Praha), 25, 40-49.
[Schuber 1980] Schuber, F.; Muller, H.; Schenherr, I. Amphipathic properties of calf spleen NAD glycohydrolase (1980), FEBS Lett., 109, 247-251.
[Travo 1979] Travo, P.; Muller, H.; Schuber, F. Calf spleen NAD glycohydrolase (1979), Eur. J. Biochem., 96, 141-149.
[Schuber 1978] Schuber, F.; Pascal, M.; Travo, P. Calf-spleen nicotinamide-adenine dinucleotide glycohydrolase (1978), Eur. J. Biochem., 83, 205-214.
[Pekala 1978] Pekala, P.H.; Anderson, B.M. Studies of bovine erythrocyte NAD glycohydrolase (1978), J. Biol. Chem., 253, 7453-7459.
[Schuber 1976] Schuber, F.; Travo, P. Calf-spleen nicotinamide-adenine dinucleotide glycohydrolase (1976), Eur. J. Biochem., 65, 247-255.
[Grushoff 1975] Grushoff, P.S.; Shany, S.; Bernheimer, A.W. Purification and properties of Streptococcal nicotinamide adenin dinucleotide glycohydrolase (1975), J. Bacteriol., 122, 599-605.
[Yuan 1972a] Yuan, J.H.; Barnett, L.B.; Anderson, B.M. Bull semen nicotinamide adenine dinucleotide nucleosidase II Physical and chemical studies (1972), J. Biol. Chem., 247, 511-514.
[Yuan 1972b] Yuan, J.H.; Anderson, B.M. Bull semen nicotinamide adenine dinucleotide nucleosidase III Properties of the substrate binding site (1972), J. Biol. Chem., 247, 515-520.
[De Wolf 1985] De Wolf, M.J.S.; van Dessel, G.A.F.; Lagrou, A.R.; Hilderson, H.J.J.; Dierick, W.S.H. Topography, purification and characterization of thyroidal NAD+ glycohydrolase (1985), Biochem. J., 226, 415-427.
[Wall 1998] Wall, K.A.; Klis, M.; Kornet, J.; Coyle, D.; Ame, J.C.; Jacobson, M.K.; Slama, J.T. Inhibition of the intrinsic NAD+ glycohydrolase activity of CD38 by carbocyclic NAD analougues (1998), Biochem. J., 335, 631-636.
[Gerlach 1997] Gerlach, D.; Ozegowski, J.H.; Gunther, E.; Vettermann, S.; K๖hler, W. Studies on streptococcal NAD-glycohydrolase (1997), Adv. Exp. Med. Biol., 418, 601-603.
[Jorcke 1997] Jorcke, D.; Ziegler, M.; Schweiger, M. Characteriation of hydrosoluble and detergent-solubilized forms of mitochondrial NAD+ glycohydrolase from bovine liver (1997), Adv. Exp. Med. Biol., 419, 447-451.
[Ziegler 1996] Ziegler, M.; Jorcke, D.; Zhang, J.; Schneider, R.; Klocker, H.; Auer, B.; Schweiger, M. Characterization of detergent-solubilized beef liver mitochondrial NAD+ glycohydrolase and its truncated hydrosoluble form (1996), Biochemistry, 35, 5207-5212.
[Muller-Steffner 1996] Muller-Steffner, H.; Slama, J.; Schuber, F. Photodependent inhibition of bovine spleen NAD+ glycohydrolase by 8-azido carbocyclic analogs of NAD+ (1996), Biochem. Biophys. Res. Commun., 228, 128-133.
[Muller-Steffner 1993] Muller-Steffner, H.; Schenherr-Gusse, I.; Tarnus, C.; Schuber, F. Calf spleen NAD+ glycohydrolase: solubilization, purification, and properties of the intact form of the enzyme (1993), Arch. Biochem. Biophys., 304, 154-162.
[Zhang 1995] Zhang, J.; Ziegler, M.; Schneider, R.; Klocker, H.; Auer, B.; Schweiger, M. Identification and purification of a bovine liver mitochondrial NAD+-glycohydrolase (1995), FEBS Lett., 377, 530-534.
[Muller-Steffner 1992] Muller-Steffner, H.; Malver, O.; Hosie, L.; Oppenheimer, N.J.; Schuber, F. Slow-binding inhibition of NAD+ glycohydrolase by arabino analogues of beta-NAD+ (1992), J. Biol. Chem., 267, 9606-9611.
[Hara-Yokoyama 1996] Hara-Yokoyama, M.; Kukimoto, I.; Nishina, H.; Kontani, K.; Hirabayashi, Y.; Irie, F.; Sugiya, H.; Furuyama, S.; Katada, T. Inhibition of NAD+ glycohydrolase and ADP-ribosyl cyclase activities of leukocyte cell surface antigen CD38 by gangliosides (1996), J. Biol. Chem., 271, 12951-12955.
[Zocchi 1993] Zocchi, E.; Franco, L.; Guida, L.; Benatti, U.; Bargellesi, A.; Malavasi, F.; Lee, H.C.; de Flora, A. A single protein immunologically identified as CD38 displays NAD+ glycohydrolase, ADP-ribosyl cyclase and cyclic ADP-ribose hydrolase activities at the outer surface of human erythrocytes (1993), Biochem. Biophys. Res. Commun., 196, 1459-1465.
[Hara-Yokoyama 2001] Hara-Yokoyama, M.; Nagatsuka, Y.; Katsumata, O.; Irie, F.; Kontani, K.; Hoshino, S.; Katada, T.; Ono, Y.; Fujita-Yoshigaki, J.; Sugiya, H.; Furuyama, S.; Hirabayashi, Y. Complex gangliosides as cell surface inhibitors for the ecto-NAD+ glycohydrolase of CD38 (2001), Biochemistry, 40, 888-895.
[Zielinska 2004] Zielinska, W.; Barata, H.; Chini, E.N. Metabolism of cyclic ADP-ribose: Zinc is an endogenous modulator of the cyclase/NAD glycohydrolase ratio of a CD38-like enzyme from human seminal fluid (2004), Life Sci., 74, 1781-1790.
[Balducci 2002] Balducci, E.; Micossi, L.G. NAD-dependent inhibition of the NAD-glycohydrolase activity in A549 cells (2002), Mol. Cell. Biochem., 233, 127-132.
[Kimoto 2005] Kimoto, H.; Fujii, Y.; Yokota, Y.; Taketo, A. Molecular characterization of NADase-streptolysin O operon of hemolytic streptococci (2005), Biochim. Biophys. Acta, 1681, 134-149.
[Albeniz 2004] Albeniz, I.; Demir, O.; Nurten, R.; Bermek, E. NAD glycohydrolase activities and ADP-ribose uptake in erythrocytes from normal subjects and cancer patients (2004), Biosci. Rep., 24, 41-53.
[Bricker 2005] Bricker, A.L.; Carey, V.J.; Wessels, M.R. Role of NADase in virulence in experimental invasive group A streptococcal infection (2005), Infect. Immun., 73, 6562-6566.
[Michos 2006] Michos, A.; Gryllos, I.; Hakansson, A.; Srivastava, A.; Kokkotou, E.; Wessels, M.R. Enhancement of streptolysin O activity and intrinsic cytotoxic effects of the group A streptococcal toxin, NAD-glycohydrolase (2006), J. Biol. Chem., 281, 8216-8223.
[Sawai 2007] Sawai, J.; Hasegawa, T.; Kamimura, T.; Okamoto, A.; Ohmori, D.; Nosaka, N.; Yamada, K.; Torii, K.; Ohta, M. Growth phase-dependent effect of clindamycin on production of exoproteins by Streptococcus pyogenes (2007), Antimicrob. Agents Chemother., 51, 461-467.
[Ortolan 2006] Ortolan, E.; Tibaldi, E.V.; Ferranti, B.; Lavagno, L.; Garbarino, G.; Notaro, R.; Luzzatto, L.; Malavasi, F.; Funaro, A. CD157 plays a pivotal role in neutrophil transendothelial migration (2006), Blood, 108, 4214-4222.
[Liu 2006] Liu, Q.; Kriksunov, I.A.; Graeff, R.; Munshi, C.; Lee, H.C.; Hao, Q. Structural basis for the mechanistic understanding of human CD38-controlled multiple catalysis (2006), J. Biol. Chem., 281, 32861-32869.
[Liu 2007] Liu, Q.; Kriksunov, I.A.; Moreau, C.; Graeff, R.; Potter, B.V.; Lee, H.C.; Hao, Q. Catalysis-associated conformational changes revealed by human CD38 complexed with a non-hydrolyzable substrate analog (2007), J. Biol. Chem., 282, 24825-24832.
[Rah 2007] Rah, S.Y.; Park, K.H.; Nam, T.S.; Kim, S.J.; Kim, H.; Im, M.J.; Kim, U.H. Association of CD38 with nonmuscle myosin heavy chain IIA and Lck is essential for the internalization and activation of CD38 (2007), J. Biol. Chem., 282, 5653-5660.
[Ghosh 2006] Ghosh, J.; Caparon, M.G. Specificity of Streptococcus pyogenes NAD(+) glycohydrolase in cytolysin-mediated translocation (2006), Mol. Microbiol., 62, 1203-1214.
[Minami 2010] Minami, M.; Kamimura, T.; Isaka, M.; Tatsuno, I.; Ohta, M.; Hasegawa, T. Clindamycin-induced CovS-mediated regulation of the production of virulent exoproteins streptolysin O, NAD glycohydrolase, and streptokinase in Streptococcus pyogenes (2010), Antimicrob. Agents Chemother., 54, 98-102.
[Riddle 2010] Riddle, D.J.; Bessen, D.E.; Caparon, M.G. Variation in Streptococcus pyogenes NAD+ glycohydrolase is associated with tissue tropism (2010), J. Bacteriol., 192, 3735-3746.
[Liu 2009] Liu, Q.; Graeff, R.; Kriksunov, I.A.; Jiang, H.; Zhang, B.; Oppenheimer, N.; Lin, H.; Potter, B.V.; Lee, H.C.; Hao, Q. Structural basis for enzymatic evolution from a dedicated ADP-ribosyl cyclase to a multifunctional NAD hydrolase (2009), J. Biol. Chem., 284, 27637-27645.
[Ghosh 2010] Ghosh, J.; Anderson, P.J.; Chandrasekaran, S.; Caparon, M.G. Characterization of Streptococcus pyogenes beta-NAD+ glycohydrolase: re-evaluation of enzymatic properties associated with pathogenesis (2010), J. Biol. Chem., 285, 5683-5694.
[Smith 2011] Smith, C.L.; Ghosh, J.; Elam, J.S.; Pinkner, J.S.; Hultgren, S.J.; Caparon, M.G.; Ellenberger, T. Structural basis of Streptococcus pyogenes immunity to its NAD+ glycohydrolase toxin (2011), Structure, 19, 192-202.
[Chandrasekaran 2013] Chandrasekaran, S.; Ghosh, J.; Port, G.C.; Koh, E.I.; Caparon, M.G. Analysis of polymorphic residues reveals distinct enzymatic and cytotoxic activities of the Streptococcus pyogenes NAD+ glycohydrolase (2013), J. Biol. Chem., 288, 20064-20075.
[O'Seaghdha 2013] O'Seaghdha, M.; Wessels, M.R. Streptolysin O and its co-toxin NAD-glycohydrolase protect group A Streptococcus from xenophagic killing (2013), PLoS Pathog., 9, e1003394.
[Varol 2014] Varol, B.; Co?kun, O.e.; Karabulut, S.; Serin, K.R.; Aso?lu, O.; Albeniz, I.; Ta?, F.; Nurten, R. Clinical significance of serum ADP-ribosylation and NAD glycohydrolase activity in patients with colorectal cancer (2014), Tumor Biol., 35, 5575-5582.
[Chandrasekaran 2015] Chandrasekaran, S.; Caparon, M.G. The Streptococcus pyogenes NAD(+) glycohydrolase modulates epithelial cell PARylation and HMGB1 release (2015), Cell. Microbiol., 17, 1376-1390 .
[Chandrasekaran 2016] Chandrasekaran, S.; Caparon, M. The NADase-negative variant of the Streptococcus pyogenes toxin NAD+ glycohydrolase induces JNK1-mediated programmed cellular necrosis (2016), mBio, 7, e02215 .